DGKZ: innate immunity interactions
Curated in InnateDB. Organism: Homo sapiens.

- HRAS physically interacts with DGKZ (physical interaction). anti tag coimmunoprecipitation, kidney cell line, PMID 11257115
- RASGRP1 physically interacts with DGKZ (physical interaction). anti tag coimmunoprecipitation, kidney cell line, PMID 11257115; coimmunoprecipitation, glioblastoma cell, PMID 11257115